MetaCyc pathway: terminal O-glycans residues modification (via type 2 precursor disaccharide)

13 reactions in ModelSEED biochemistry, ordered through shared intermediates.

1. rxn17594 | UDP-galactose-glycoprotein galactosyltransferase | UDP-galactose + CPD-8595 <=> UDP + H+ + B-D-Gal-14-B-D-NAcGln-Glglycopeptides | EC 2.4.1.38
2. rxn17529 | poly-N-acetyllactosamine extension enzyme | UDP-N-acetylglucosamine + B-D-Gal-14-B-D-NAcGln-Glglycopeptides <=> UDP + H+ + N-ACETYL-BETA-D-GLUCOSAMINYL-13-ETCETERA | EC 2.4.1.149
3. rxn47938 | unnamed reaction | N-ACETYL-BETA-D-GLUCOSAMINYL-13-ETCETERA + UDP-D-galactopyranose <=> UDP + H+ + i-Antigens
4. rxn45065 | unnamed reaction | UDP-N-acetylglucosamine + i-Antigens <=> UDP + H+ + CPD-16494 | EC 2.4.1.150
5. rxn44374 | unnamed reaction | UDP-D-galactopyranose + CPD-16494 <=> UDP + H+ + I-antigens
6. rxn41752 | unnamed reaction | N-Acetyl-beta-D-glucosaminyl-glycopeptide + UDP-D-galactopyranose <=> UDP + H+ + beta-D-Galactosyl-1,4-N-acetyl-D-glucosaminyl-glycoprotein | EC 2.4.1.38
7. rxn03151 | CMP-N-acetylneuraminate:beta-D-galactosyl-1,4-N-acetyl-D-glucosaminyl-glycoprotein alpha-2,3-N-acetylneuraminyltransferase | CMP-N-acetylneuraminate + beta-D-Galactosyl-1,4-N-acetyl-D-glucosaminyl-glycoprotein <=> CMP + H+ + alpha-N-Acetylneuraminyl-2,3-beta-D-galactosyl-1,4-N-acetyl-D- glucosaminyl-glycoprotein | EC 2.4.99.6
8. rxn17530 | Galbeta1->4GlcNAc-R beta1->6 N-acetylglucosaminyltransferase | UDP-N-acetylglucosamine + B-D-Gal-14-B-D-NAcGln-Glglycopeptides <=> UDP + H+ + N-ACETYL-BETA-D-GLUCOSAMINYL-16-ETCETERA | EC 2.4.1.150
9. rxn17531 | uridine diphosphogalactose-acetyllactosamine galactosyltransferase | UDP-galactose + B-D-Gal-14-B-D-NAcGln-Glglycopeptides <=> UDP + H+ + ALPHA-D-GALACTOSYL-ETCETERA-GLUCOSAMINYL | EC 2.4.1.87
10. rxn17635 | CMP-N-acetylneuraminate:beta-D-galactosyl-(1->4)-N-acetyl-D-glucosaminyl-glycoprotein alpha-(2->3)-N-acetylneuraminyltransferase | CMP-N-acetylneuraminate + B-D-Gal-14-B-D-NAcGln-Glglycopeptides <=> CMP + alpha-N-Acetylneuraminyl-2,3-beta-D-galactosyl-1,4-N-acetyl-D- glucosaminyl-glycoprotein | EC 2.4.99.6
11. rxn43801 | unnamed reaction | CMP-N-acetylneuraminate + beta-D-Galactosyl-1,4-N-acetyl-D-glucosaminyl-glycoprotein <=> CMP + H+ + an N-acetyl-alpha-neuraminyl-(2->6)-beta-D-galactosyl-(1->4)-N-acetyl-beta-D-glucosaminyl-R
12. rxn46532 | unnamed reaction | beta-D-Galactosyl-1,4-N-acetyl-D-glucosaminyl-glycoprotein + UDP-D-galactopyranose <=> UDP + H+ + ALPHA-D-GALACTOSYL-ETCETERA-GLUCOSAMINYL
13. rxn47288 | unnamed reaction | UDP-N-acetylglucosamine + beta-D-Galactosyl-1,4-N-acetyl-D-glucosaminyl-glycoprotein <=> UDP + H+ + N-ACETYL-BETA-D-GLUCOSAMINYL-13-ETCETERA

Classes: Protein Glycosylation; Protein Modification; Glycan Biosynthesis; Macromolecule Modification; Glycan Pathways; Carbohydrate Biosynthesis

Contains: i antigen and I antigen biosynthesis